AT5G65370, ENTH/ANTH/VHS superfamily protein (Arabidopsis thaliana)
============================================================

Lipid-related gene in the LIPID MAPS Proteome Database (LMP011190). Gene ID 836662. UniProt Q9FKQ2.

Synonyms: MNA5.10; MNA5_10
Similarity: Contains 1 ENTH (epsin N-terminal homology) domain. {ECO:0000255 PROSITE-ProRule:PRU00243}.
Subcellular Location: Membrane, clathrin-coated pit {ECO:0000250}. Golgi apparatus {ECO:0000250}. Cytoplasmic vesicle, clathrin- coated vesicle {ECO:0000250}. Note=Colocalized with clathrin in the Golgi area. {ECO:0000250}.
GO function: phospholipid binding (IEA)
GO process: endocytosis (IEA)
GO component: coated pit (IEA); cytoplasmic vesicle (IEA); Golgi apparatus (IEA)
Domains: AP180 N-terminal homology (ANTH) domain; ENTH_VHS; Epsin-like_N